EC 1.13.12.7: firefly luciferase (BRENDA) (part 5 of 7)

Ribeiro, C.; Esteves da Silva, J.C. Kinetics of inhibition of firefly luciferase by oxyluciferin and dehydroluciferyl-adenylate (2008), Photochem. Photobiol. Sci., 7, 1085-1090.
Organisms: Photinus pyralis
Substrates and products: ATP + O2 + oxyluciferin -> ? (assay at pH 7.5, 24-27°C); D-luciferin + ATP + O2 -> ? (assay at pH 7.5, 24-27°C)
Metals and ions: Mg2+ (required)
Inhibitors (-): dehydroluciferyl-adenylate (tight-binding competitive inhibitor); oxyluciferin (competitive inhibitor)
Ki: 0.0000038 mM for dehydroluciferyl-adenylate; 0.0005 mM for oxyluciferin
IC50: 0.0000074 mM for dehydroluciferyl-adenylate (2.5 nM D-luciferin); 0.0000085 mM for dehydroluciferyl-adenylate (5 nM D-luciferin); 0.0000103 mM for dehydroluciferyl-adenylate (10 nM D-luciferin); 0.0000132 mM for dehydroluciferyl-adenylate (20 nM D-luciferin); 0.000022 mM for dehydroluciferyl-adenylate (40 nM D-luciferin)
KM: 0.0147 mM for oxyluciferin; 0.0149 mM for dehydroluciferyl-adenylate
pH optimum: 7.5 (assay at)
Temperature range: 24-27 °C (assay at)
Names used: firefly luciferase; Luc

Ugarova, N.N. Interaction of firefly luciferase with substrates and their analogs: a study using fluorescence spectroscopy methods (2008), Photochem. Photobiol. Sci., 7, 218-227.
Organisms: Luciola mingrelica
Substrates and products: 5,5-dimethylluciferin + ATP -> 5,5-dimethyloxyluciferin + CO2 + H2O + AMP + diphosphate + hv; 5-methylluciferin + ATP -> 5-methyloxyluciferin + CO2 + H2O + AMP + diphosphate + hv; luciferin + ATP + O2 -> oxyluciferin + AMP + CO2 + diphosphate
Metals and ions: Mg2+ (required)
Inhibitors (-): binding of one of the substrates ATP or luciferin to luciferase decreases the affinity of the enzyme to the other substrate
pH optimum: 7.8
pH range: 6.5-9.6
Names used: firefly luciferase; luciferase

Caysa, H.; Jacob, R.; Muether, N.; Branchini, B.; Messerle, M.; Soeling, A. A redshifted codon-optimized firefly luciferase is a sensitive reporter for bioluminescence imaging (2009), Photochem. Photobiol. Sci., 8, 52-56.
Organisms: Photinus pyralis
Substrates and products: D-luciferin + ATP + O2 -> oxidized luciferin + AMP + CO2 + diphosphate
Variants: S284T (red-emitting mutant, about 75% decrease of activitiy in vitro, in vivo more efficient light production)
Cloning: expression in Escherichia coli, transfection in human glioma cells and in quadriceps muscles of mice
Purification: affinity chromatography
Names used: firefly luciferase; luciferase

Said Alipour, B.; Hosseinkhani, S.; Ardestani, S.K.; Moradi, A. The effective role of positive charge saturation in bioluminescence color and thermostability of firefly luciferase (2009), Photochem. Photobiol. Sci., 8, 847-855.
Organisms: Lampyris turkestanicus
Protein: Q5UFR2
Substrates and products: D-luciferin + ATP + O2 -> oxidized luciferin + AMP + CO2 + diphosphate + hv
KM: 0.011 mM for D-luciferin (mutant E354K/ins356K); 0.012 mM for D-luciferin (mutant E354Q/ins356K); 0.013 mM for D-luciferin (mutant E354K); 0.014 mM for D-luciferin (mutant E354R/ins356K); 0.016 mM for D-luciferin (mutant E354R); 0.023 mM for D-luciferin (wild-type luciferase); 0.04 mM for ATP (mutant E354K/ins356K); 0.05 mM for ATP (mutant E354Q/ins356K); 0.063 mM for ATP (mutant E354K); 0.071 mM for ATP (wild-type luciferase); 0.095 mM for ATP (mutant E354R/ins356K); 0.115 mM for ATP (mutant E354R)
Specific activity: 12000000000 relative light units/s/mg, mutant E354Q/ins356K; 15000000000 relative light units/s/mg, wild-type luciferase; 18000000000 relative light units/s/mg, mutant E354K/ins356K; 19000000000 relative light units/s/mg, mutant E354K; 20000000000 relative light units/s/mg, mutant E354R; 23000000000 relative light units/s/mg, mutnat E354R/ins356K
Variants: E353Q/ins356R (emission of red and green light at pH 7.8, 20% less activity); E354K (emission of red and green light at pH 7.8, 26% higher activity); E354K/ins356R (emission of red and green light at pH 7.8, 20% higher activity); E354R (emission of red and green light at pH 7.8, 33% higher activity); E354R/ins356R (emission of red light at pH 7.8 compared to green emitted light by wild-type luciferase, 53% higher activity compared to wild-type luciferase)
pH optimum: 7.8 (assay at)
pH range: 7.5-8.5 (depending on mutation)
Temperature optimum: 25 °C (assay at)
Temperature range: 25-35 °C (depending on mutation)
Thermal stability: 32 °C (mutant E354R, E354K, E354R/ins356Arg with greater thermostability than wild-type luciferase)
Cloning: expression in Escherichia coli BL21
Purification: Ni-NTA sepharose, 95% purity
Names used: firefly luciferase

Riahi-Madvar, A.; Hosseinkhani, S. Design and characterization of novel trypsin-resistant firefly luciferases by site-directed mutagenesis (2009), Protein Eng. Des. Sel., 22, 655-663.
Organisms: Photinus pyralis
Substrates and products: luciferin + ATP + O2 -> ? (assay at 25°C, pH 7.8)
Metals and ions: Mg2+ (required)
KM: 0.01 mM for Luciferin (mutant R213M); 0.012 mM for Luciferin (wild-type luciferase); 0.013 mM for Luciferin (mutant Q338P); 0.014 mM for Luciferin (mutant R213E); 0.018 mM for Luciferin (mutant R337Q); 0.133 mM for ATP (wild-type luciferase); 0.15 mM for ATP (mutant R213M); 0.2 mM for ATP (mutant R213E); 0.35 mM for ATP (mutant Q338P); 0.5 mM for ATP (mutant R337Q)
Localisation: intracellular
Variants: Q338P (about 50% decrease in specific activity compared to wild-type luciferase); R213E (same activity like wild-type luciferase); R213M (3fold activity compared to wild-type luciferase); R337Q (only 60% relative specific activity compared to wild-type luciferase, higher light stability, most stable luciferase mutant against trypsin hydrolysis at 23 and 37°C)
Molecular weight: 62000 Da (SDS-PAGE)
pH optimum: 7.3 (mutant R337Q); 7.8 (assay at); 8
Temperature optimum: 25 °C
Stability: decrease of remaining activity after trypsin hydrolysis at 23 and 37°C, mutants R213M and R337Q are more stable than the wild-type luciferase; mutant R337Q still 26% remaining activity after 15 min trypsin hydrolysis at 37°C
Cloning: expression in Escherichia coli BL21 and DH5alpha, transfection in CHO-cells
Purification: Ni-NTA spin column
Names used: firefly luciferase

Ebrahimi, M.; Hosseinkhani, S.; Heydari, A.; Khavari-Nejad, R.A.; Akbari, J. Improvement of thermostability and activity of firefly luciferase through [TMG][Ac] ionic liquid mediator (2012), Appl. Biochem. Biotechnol., 168, 604-615.
Organisms: Photinus pyralis
Substrates and products: D-luciferin + ATP + O2 -> oxidized D-luciferin + CO2 + H2O + AMP + diphosphate + hv
Activators (+): [1,1,3,3-tetramethylguanidine][acetate] (enzyme shows increased activity and increased thermal stability); [1,1,3,3-tetramethylguanidine][trichloroacetate] (enzyme shows decreased activity); [1,1,3,3-tetramethylguanidine][trifluoroacetate] (enzyme shows unchanged activity)
KM: 0.01 mM for D-luciferin (pH 7.8, temperature not specified in the publication, 0.125 M [1,1,3,3-tetramethylguanidine][acetate]); 0.01 mM for D-luciferin (pH 7.8, temperature not specified in the publication, native enzyme); 0.02 mM for D-luciferin (pH 7.8, temperature not specified in the publication, 0.125 M [1,1,3,3-tetramethylguanidine][triflouroacetate]); 0.06 mM for ATP (pH 7.8, temperature not specified in the publication, 0.5 M [1,1,3,3-tetramethylguanidine][acetate]); 0.07 mM for D-luciferin (pH 7.8, temperature not specified in the publication, 0.125 M [1,1,3,3-tetramethylguanidine][trichloroacetate]); 0.077 mM for ATP (pH 7.8, temperature not specified in the publication, 0.125 M [1,1,3,3-tetramethylguanidine][acetate]); 0.1 mM for ATP (pH 7.8, temperature not specified in the publication, 0.125 M [1,1,3,3-tetramethylguanidine][triflouroacetate]); 0.1-1 mM for ATP (pH 7.8, temperature not specified in the publication, native enzyme); 0.111 mM for ATP (pH 7.8, temperature not specified in the publication, 0.125 M [1,1,3,3-tetramethylguanidine][trichloroacetate]); 0.5 mM for D-luciferin (pH 7.8, temperature not specified in the publication, 0.5 M [1,1,3,3-tetramethylguanidine][triflouroacetate]); 1 mM for D-luciferin (pH 7.8, temperature not specified in the publication, 0.5 M [1,1,3,3-tetramethylguanidine][acetate]); 1.666 mM for ATP (pH 7.8, temperature not specified in the publication, 0.5 M [1,1,3,3-tetramethylguanidine][triflouroacetate]); 2.25 mM for ATP (pH 7.8, temperature not specified in the publication, 0.5 M [1,1,3,3-tetramethylguanidine][trichloroacetate]); 2.5 mM for D-luciferin (pH 7.8, temperature not specified in the publication, 0.5 M [1,1,3,3-tetramethylguanidine][trichloroacetate])
Temperature optimum: 20 °C (in the presence of [1,1,3,3-tetramethylguanidine][trichloroacetate] and [1,1,3,3-tetramethylguanidine][triflouroacetate], enzyme activity reaches to maximum at 20 °C); 25 °C (native enzyme); 30 °C (optimum temperature in the presence of [1,1,3,3-tetramethylguanidine][acetate] increases to 30 °C)
Names used: luciferase

Fushimi, T.; Miura, N.; Shintani, H.; Tsunoda, H.; Kuroda, K.; Ueda, M. Mutant firefly luciferases with improved specific activity and dATP discrimination constructed by yeast cell surface engineering (2013), Appl. Microbiol. Biotechnol., 97, 4003-4011.
Organisms: Photinus pyralis
Substrates and products: D-luciferin + ATP + O2 -> oxidized D-luciferin + AMP + CO2 + diphosphate; D-luciferin + dATP + O2 -> ?
Variants: S440P/S456Y (mutant shows improved specificity and reactivity for ATP compared to wild-type); S440R/S456A (mutant shows improved specificity and reactivity for ATP compared to wild-type); S440R/S456V (mutant shows improved specificity for ATP compared to wild-type)
pH optimum: 7.8 (assay at)
Temperature optimum: 30 °C (assay at)
Cloning: expressed in Saccharomyces cerevisiae
Names used: luciferase

Woodroofe, C.C.; Meisenheimer, P.L.; Klaubert, D.H.; Kovic, Y.; Rosenberg, J.C.; Behney, C.E.; Southworth, T.L.; Branchini, B.R. Novel heterocyclic analogues of firefly luciferin (2012), Biochemistry, 51, 9807-9813.
Organisms: Photinus pyralis
Substrates and products: (4S)-2-(6-hydroxy-1,3-benzoxazol-2-yl)-4,5-dihydro-1,3-thiazole-4-carboxylic acid + ATP + O2 -> ? (decay time to 10%: 500 sec, relative specific activity: 13%); (4S)-2-(6-hydroxy-1-benzofuran-2-yl)-4,5-dihydro-1,3-thiazole-4-carboxylic acid + ATP + O2 -> ? (decay time to 10%: 150 sec, relative specific activity: 1.7%); (4S)-2-(6-hydroxy-1-benzothiophen-2-yl)-4,5-dihydro-1,3-thiazole-4-carboxylic acid + ATP + O2 -> ? (decay time to 10%: 5700 sec, relative specific activity: 421%); (4S)-2-(6-hydroxy-1H-benzimidazol-2-yl)-4,5-dihydro-1,3-thiazole-4-carboxylic acid + ATP + O2 -> ? (decay time to 10%: 400 sec, relative specific activity: 0.4%); (4S)-2-(6-hydroxy-1H-indol-2-yl)-4,5-dihydro-1,3-thiazole-4-carboxylic acid + ATP + O2 -> ?; D-luciferin + ATP + O2 -> oxidized D-luciferin + AMP + CO2 + diphosphate (decay time to 10%: 23 sec, relative specific activity: 100%)
KM: 0.02 mM for (4S)-2-(6-hydroxy-1H-benzimidazol-2-yl)-4,5-dihydro-1,3-thiazole-4-carboxylic acid (pH 8.5, temperature not specified in the publication); 0.028 mM for D-luciferin (pH 8.2, temperature not specified in the publication); 0.061 mM for (4S)-2-(6-hydroxy-1-benzothiophen-2-yl)-4,5-dihydro-1,3-thiazole-4-carboxylic acid (pH 9.1, temperature not specified in the publication); 0.07 mM for (4S)-2-(6-hydroxy-1-benzofuran-2-yl)-4,5-dihydro-1,3-thiazole-4-carboxylic acid (pH 8.5, temperature not specified in the publication); 0.176 mM for (4S)-2-(6-hydroxy-1,3-benzoxazol-2-yl)-4,5-dihydro-1,3-thiazole-4-carboxylic acid (pH 8.5, temperature not specified in the publication)
kcat: 0.00051 s-1 for (4S)-2-(6-hydroxy-1H-benzimidazol-2-yl)-4,5-dihydro-1,3-thiazole-4-carboxylic acid (pH 8.5, temperature not specified in the publication); 0.00063 s-1 for (4S)-2-(6-hydroxy-1-benzofuran-2-yl)-4,5-dihydro-1,3-thiazole-4-carboxylic acid (pH 8.5, temperature not specified in the publication); 0.0018 s-1 for (4S)-2-(6-hydroxy-1,3-benzoxazol-2-yl)-4,5-dihydro-1,3-thiazole-4-carboxylic acid (pH 8.5, temperature not specified in the publication); 0.0067 s-1 for (4S)-2-(6-hydroxy-1-benzothiophen-2-yl)-4,5-dihydro-1,3-thiazole-4-carboxylic acid (pH 9.1, temperature not specified in the publication); 0.19 s-1 for D-luciferin (pH 8.2, temperature not specified in the publication)
kcat/KM: 0.01 mM-1 s-1 for (4S)-2-(6-hydroxy-1,3-benzoxazol-2-yl)-4,5-dihydro-1,3-thiazole-4-carboxylic acid (pH 8.5, temperature not specified in the publication); 0.01 mM-1 s-1 for (4S)-2-(6-hydroxy-1-benzofuran-2-yl)-4,5-dihydro-1,3-thiazole-4-carboxylic acid (pH 8.5, temperature not specified in the publication); 0.03 mM-1 s-1 for (4S)-2-(6-hydroxy-1H-benzimidazol-2-yl)-4,5-dihydro-1,3-thiazole-4-carboxylic acid (pH 8.5, temperature not specified in the publication); 0.11 mM-1 s-1 for (4S)-2-(6-hydroxy-1-benzothiophen-2-yl)-4,5-dihydro-1,3-thiazole-4-carboxylic acid (pH 9.1, temperature not specified in the publication); 6.78 mM-1 s-1 for D-luciferin (pH 8.2, temperature not specified in the publication)
pH optimum: 8.2 (substrate: D-luciferin); 8.5 (substrate: (4S)-2-(6-hydroxy-1,3-benzoxazol-2-yl)-4,5-dihydro-1,3-thiazole-4-carboxylic acid); 8.5 (substrate: (4S)-2-(6-hydroxy-1-benzofuran-2-yl)-4,5-dihydro-1,3-thiazole-4-carboxylic acid); 8.5 (substrate: (4S)-2-(6-hydroxy-1H-benzimidazol-2-yl)-4,5-dihydro-1,3-thiazole-4-carboxylic acid); 9.1 (substrate: (4S)-2-(6-hydroxy-1-benzothiophen-2-yl)-4,5-dihydro-1,3-thiazole-4-carboxylic acid)
pH range: 8.2-9.1
Names used: luciferin

Amini-Bayat, Z.; Hosseinkhani, S.; Jafari, R.; Khajeh, K. Relationship between stability and flexibility in the most flexible region of Photinus pyralis luciferase (2012), Biochim. Biophys. Acta, 1824, 350-358.
Organisms: Photinus pyralis
Substrates and products: D-luciferin + ATP + O2 -> oxidized D-luciferin + AMP + CO2 + diphosphate
KM: 0.008 mM for D-luciferin (mutant D476N, pH 7, 25°C); 0.015 mM for D-luciferin (wild-type, pH 8, 25°C); 0.016 mM for D-luciferin (mutant D474K, pH 8.5, 25°C); 0.1 mM for ATP (mutant D476N, pH 7, 25°C); 0.1 mM for ATP (wild-type, pH 8, 25°C); 0.15 mM for ATP (mutant D474K, pH 8.5, 25°C)
Specific activity: relative specific activity: wild-type 100%, mutant D474K 55%, mutant D476N 181%
Variants: D474K (D476N mutation does not have any significant effect); D476N (D474K mutation destabilizes the protein. Flexibility analysis using dynamic quenching and limited proteolysis demonstrates that D474K mutation is much more flexible than wild-type)
pH optimum: 7 (mutant D476N); 8 (wild-type); 8.5 (mutant D474K)
Temperature optimum: 25 °C (assay at)
Thermal stability: 15-45 °C (when native and mutants are incubated 5 min at temperatures ranging from 15 to 45°C, D474K mutant is inactivated faster than native and D476N at all temperatures); 32 °C (after 20 min at 32°C wild-type and mutant D476N retain 24% original activity whereas mutant D474K shows only 2% remaining activity)
Cloning: expressed in Escherichia coli as a His-tagged fusion protein
Purification: using Ni-NTA chromatography
Names used: luciferin

Liu, Y.; Fang, J.; Cai, H.; Xiao, F.; Ding, K.; Hu, Y. Identification and synthesis of substituted pyrrolo[2,3-d]pyrimidines as novel firefly luciferase inhibitors (2012), Bioorg. Med. Chem., 20, 5473-5482.
Organisms: Photinus pyralis
Substrates and products: D-luciferin + ATP + O2 -> luciferyl-adenylate + diphosphate + H2O + hv
Inhibitors (-): 2-([7-(propan-2-yl)-7H-pyrrolo[2,3-d]pyrimidin-4-yl]oxy)aniline; 3-([7-(propan-2-yl)-7H-pyrrolo[2,3-d]pyrimidin-4-yl]oxy)aniline; 4-((7-[4-(trifluoromethyl)benzyl]-7H-pyrrolo[2,3-d]pyrimidin-4-yl)oxy)aniline (7% inhibition); 4-(4-aminophenoxy)-7-(propan-2-yl)-7H-pyrrolo[2,3-d]pyrimidin-2-amine; 4-(7H-pyrrolo[2,3-d]pyrimidin-4-yloxy)aniline (19% inhibition); 4-([2-(methylsulfanyl)-7-(propan-2-yl)-7H-pyrrolo[2,3-d]pyrimidin-4-yl]oxy)aniline (31% inhibition); 4-([2-(methylsulfonyl)-7-(propan-2-yl)-7H-pyrrolo[2,3-d]pyrimidin-4-yl]oxy)aniline (9% inhibition); 4-([7-(2,2-dimethylpropyl)-7H-pyrrolo[2,3-d]pyrimidin-4-yl]oxy)-N,N-dimethylaniline; 4-([7-(2,2-dimethylpropyl)-7H-pyrrolo[2,3-d]pyrimidin-4-yl]oxy)-N-methylaniline; 4-([7-(2,2-dimethylpropyl)-7H-pyrrolo[2,3-d]pyrimidin-4-yl]oxy)aniline; 4-([7-(2-methylprop-2-en-1-yl)-7H-pyrrolo[2,3-d]pyrimidin-4-yl]oxy)aniline; 4-([7-(2-methylpropyl)-7H-pyrrolo[2,3-d]pyrimidin-4-yl]oxy)aniline; 4-([7-(3-methylbut-2-en-1-yl)-7H-pyrrolo[2,3-d]pyrimidin-4-yl]oxy)aniline; 4-([7-(3-methylbutyl)-7H-pyrrolo[2,3-d]pyrimidin-4-yl]oxy)aniline; 4-([7-(4-methoxybenzyl)-7H-pyrrolo[2,3-d]pyrimidin-4-yl]oxy)aniline (26% inhibition); 4-([7-(prop-2-en-1-yl)-7H-pyrrolo[2,3-d]pyrimidin-4-yl]oxy)aniline; 4-([7-(propan-2-yl)-7H-pyrrolo[2,3-d]pyrimidin-4-yl]oxy)aniline; 4-[(7-benzyl-7H-pyrrolo[2,3-d]pyrimidin-4-yl)oxy]aniline (46% inhibition); 4-[(7-cyclopentyl-7H-pyrrolo[2,3-d]pyrimidin-4-yl)oxy]aniline; 4-[(7-ethenyl-7H-pyrrolo[2,3-d]pyrimidin-4-yl)oxy]aniline; 4-[(7-ethyl-7H-pyrrolo[2,3-d]pyrimidin-4-yl)oxy]aniline; 4-[(7-methyl-7H-pyrrolo[2,3-d]pyrimidin-4-yl)oxy]aniline (48% inhibition); ethyl [4-(4-aminophenoxy)-7H-pyrrolo[2,3-d]pyrimidin-7-yl]acetate (33% inhibition); N,N-dimethyl-4-([7-(2-methylprop-2-en-1-yl)-7H-pyrrolo[2,3-d]pyrimidin-4-yl]oxy)aniline; N,N-dimethyl-4-([7-(propan-2-yl)-7H-pyrrolo[2,3-d]pyrimidin-4-yl]oxy)aniline; N-methyl-4-([7-(2-methylprop-2-en-1-yl)-7H-pyrrolo[2,3-d]pyrimidin-4-yl]oxy)aniline; N-methyl-4-([7-(propan-2-yl)-7H-pyrrolo[2,3-d]pyrimidin-4-yl]oxy)aniline
IC50: 0.00006 mM for N-methyl-4-([7-(2-methylprop-2-en-1-yl)-7H-pyrrolo[2,3-d]pyrimidin-4-yl]oxy)aniline (pH 7.8, 20°C); 0.00007 mM for 4-([7-(2,2-dimethylpropyl)-7H-pyrrolo[2,3-d]pyrimidin-4-yl]oxy)-N-methylaniline (pH 7.8, 20°C); 0.00008 mM for 4-([7-(2,2-dimethylpropyl)-7H-pyrrolo[2,3-d]pyrimidin-4-yl]oxy)aniline (pH 7.8, 20°C); 0.00009 mM for N,N-dimethyl-4-([7-(2-methylprop-2-en-1-yl)-7H-pyrrolo[2,3-d]pyrimidin-4-yl]oxy)aniline (pH 7.8, 20°C); 0.00012 mM for 4-([7-(2,2-dimethylpropyl)-7H-pyrrolo[2,3-d]pyrimidin-4-yl]oxy)-N,N-dimethylaniline (pH 7.8, 20°C); 0.00012 mM for 4-([7-(2-methylprop-2-en-1-yl)-7H-pyrrolo[2,3-d]pyrimidin-4-yl]oxy)aniline (pH 7.8, 20°C); 0.00013 mM for N-methyl-4-([7-(propan-2-yl)-7H-pyrrolo[2,3-d]pyrimidin-4-yl]oxy)aniline (pH 7.8, 20°C); 0.00018 mM for N,N-dimethyl-4-([7-(propan-2-yl)-7H-pyrrolo[2,3-d]pyrimidin-4-yl]oxy)aniline (pH 7.8, 20°C); 0.00029 mM for 4-[(7-cyclopentyl-7H-pyrrolo[2,3-d]pyrimidin-4-yl)oxy]aniline (pH 7.8, 20°C); 0.00031 mM for 4-([7-(2-methylpropyl)-7H-pyrrolo[2,3-d]pyrimidin-4-yl]oxy)aniline (pH 7.8, 20°C); 0.00036 mM for 4-([7-(propan-2-yl)-7H-pyrrolo[2,3-d]pyrimidin-4-yl]oxy)aniline (pH 7.8, 20°C); 0.00224 mM for 4-([7-(prop-2-en-1-yl)-7H-pyrrolo[2,3-d]pyrimidin-4-yl]oxy)aniline (pH 7.8, 20°C); 0.00351 mM for 4-[(7-ethyl-7H-pyrrolo[2,3-d]pyrimidin-4-yl)oxy]aniline (pH 7.8, 20°C); 0.00646 mM for 4-([7-(3-methylbutyl)-7H-pyrrolo[2,3-d]pyrimidin-4-yl]oxy)aniline (pH 7.8, 20°C); 0.0073 mM for 2-([7-(propan-2-yl)-7H-pyrrolo[2,3-d]pyrimidin-4-yl]oxy)aniline (pH 7.8, 20°C); 0.00753 mM for 4-([7-(3-methylbut-2-en-1-yl)-7H-pyrrolo[2,3-d]pyrimidin-4-yl]oxy)aniline (pH 7.8, 20°C); 0.00943 mM for 4-[(7-ethenyl-7H-pyrrolo[2,3-d]pyrimidin-4-yl)oxy]aniline (pH 7.8, 20°C); 0.01076 mM for 4-(4-aminophenoxy)-7-(propan-2-yl)-7H-pyrrolo[2,3-d]pyrimidin-2-amine (pH 7.8, 20°C); 0.01471 mM for 3-([7-(propan-2-yl)-7H-pyrrolo[2,3-d]pyrimidin-4-yl]oxy)aniline (pH 7.8, 20°C)
pH optimum: 7.8 (assay at)
Temperature optimum: 20 °C (assay at)
Names used: luciferin

Kato, D.; Yokoyama, K.; Hiraishi, Y.; Takeo, M.; Negoro, S. Comparison of acyl-CoA synthetic activities and enantioselectivity toward 2-arylpropanoic acids in firefly luciferases (2011), Biosci. Biotechnol. Biochem., 75, 1758-1762.
Organisms: Pyrocoelia miyako
Cloning: expressed in Escherichia coli as a His-tagged fusion protein
Purification: using Ni-NTA chromatography
Names used: luciferin; PML

Karimzadeh, S.; Moradi, M.; Hosseinkhani, S. Delicate balance of electrostatic interactions and disulfide bridges in thermostability of firefly luciferase (2012), Int. J. Biol. Macromol., 51, 837-844.
Organisms: Photinus pyralis
Substrates and products: D-luciferin + O2 + ATP -> oxidized D-luciferin + CO2 + H2O + AMP + diphosphate + hv
KM: 0.1 mM for ATP (35°C, pH 8.5, mutant A296C/A326C); 0.1 mM for D-luciferin (35°C, pH 8.5, mutant A296C/A326C); 0.125 mM for ATP (25°C, pH 8, wild-type); 0.125 mM for D-luciferin (25°C, pH 8, wild-type); 0.2 mM for ATP (25°C, pH 8.5, mutant I232R); 0.2 mM for D-luciferin (25°C, pH 8.5, mutant I232R); 0.2 mM for ATP (35°C, pH 8, mutant A296C/A326C/I232R); 0.2 mM for D-luciferin (35°C, pH 8, mutant A296C/A326C/I232R)
Variants: A296C/A326C (specific activity 676% (compared to wild-type 100%), Km (ATP) decreased compared to wild-type, Km (D-luciferin) decreased compared to wild-type, optimal temperature 35° (wild-type 25°C), optimal pH 8.5 (wild-type pH 8), activity remains 54% at 40°C for 5 min (compared to wild-type 0%), t1/2: 40 min at 35°C (compared to wild-type 5 min)); I232R (specific activity 75% (compared to wild-type 100%), Km (ATP) increased compared to wild-type, Km (D-luciferin) increased compared to wild-type, optimal temperature 25° (wild-type 25°C), optimal pH 8.5 (wild-type pH 8), activity remains 4% at 40°C for 5 min (compared to wild-type 0%), t1/2: 20 min at 35°C (compared to wild-type 5 min)); I232R/A296C/A326C (specific activity 358% (compared to wild-type 100%), Km (ATP) increased compared to wild-type, Km (D-luciferin) increased compared to wild-type, optimal temperature 35° (wild-type 25°C), optimal pH 8 (wild-type pH 8), activity remains 28% at 40°C for 5 min (compared to wild-type 0%), t1/2: 10 min at 35°C (compared to wild-type 5 min))
Molecular weight: 62000 Da (SDS-PAGE)
pH optimum: 7.8 (assay at)
Temperature optimum: 25 °C (assay at)
Thermal stability: 35 °C (T1/2 results show that half-lives (t1/2) of wild-type, mutant A296C/A326C, mutant A296C/A326C/I232R and mutant I232R are 5, 40, 10 and 20 min at 35°C respectively); 40 °C (thermal stability experiments of mutant A296C/A326C, mutant A296C/A326C/I232R and mutant I232R shows that their original activity remains approximately 54%, 28%, and 4% after incubation at 40°C for 5 min, respectively (compared to wild-type 0%))
Cloning: expressed in Escherichia coli as a His-tagged fusion protein
Purification: using Ni-NTA chromatography
Names used: luciferin

Riahi-Madvar, A.; Hosseinkhani, S.; Rezaee, F. Implication of Arg213 and Arg337 on the kinetic and structural stability of firefly luciferase (2013), Int. J. Biol. Macromol., 52, 157-163.
Organisms: Photinus pyralis
Substrates and products: D-luciferin + ATP + O2 -> ?
Variants: R213M (Cm (M): 1.8 (wild-type: 2.4), T1/2 (min): 19.5 (wild-type: 19.5), Tm (°C): 46.5 (wild-type: 46.5), activation energy (kcal/mol): 2.59 (wild-type: 6.51), [urea]50% (M): 2.86 (wild-type: 1.35)); R337Q (Cm (M): 1.7 (wild-type: 2.4), T1/2 (min): 22.1 (wild-type: 19.5), Tm (°C): 50.7 (wild-type: 46.5), activation energy (kcal/mol): 3.39 (wild-type: 6.51), [urea]50% (M): 2.18 (wild-type: 1.35))
Molecular weight: 62000 Da (SDS-PAGE)
pH optimum: 7.8 (assay at)
Temperature optimum: 25 °C (assay at)
Thermal stability: 23 °C (stability remains constant upon 120 min); 30 °C (T1/2 (min): 16.2 (wild-type), 19.5 (mutant R213M), 22.1 (mutant R337Q)); 37 °C (high loss of activity in less than 10 min)
Cloning: overexpressed in Escherichia coli BL-21
Purification: using Ni-NTA chromatography
Names used: luciferin

Ebrahimi, M.; Hosseinkhani, S.; Heydari, A.; Khavari-Nejad, R.; Akbari, J. Controversial effect of two methylguanidine-based ionic liquids on firefly luciferase (2012), Photochem. Photobiol. Sci., 11, 828-834.
Organisms: Photinus pyralis
Substrates and products: D-luciferin + ATP + O2 -> oxidized D-luciferin + CO2 + H2O + AMP + diphosphate + hv
Activators (+): [1,1,3,3-tetramethylguanidine][lactate] (increase in concentration of [1,1,3,3-tetramethylguanidine][Lac] up to 0.25 M increases enzyme activity, and at concentrations more than 0.25 M enzyme activity is decreased. Optimum temperature and thermal stability studies show more stability of luciferase only in the presence of [1,1,3,3-tetramethylguanidine][Lac]); [1,1,3,3-tetramethylguanidine][propionate] (in the presence of [1,1,3,3-tetramethylguanidine][propionate], enzyme activities are decreased with an increase in ionic liquid concentration)
KM: 0.01 mM for D-luciferin (pH 7.8, temperature not specified in the publication, native enzyme); 0.0125 mM for D-luciferin (pH 7.8, temperature not specified in the publication, 0.125 M [1,1,3,3-tetramethylguanidine][lactate]); 0.0625 mM for D-luciferin (pH 7.8, temperature not specified in the publication, 0.5 M [1,1,3,3-tetramethylguanidine][lactate]); 0.0778 mM for ATP (pH 7.8, temperature not specified in the publication, 0.125 M [1,1,3,3-tetramethylguanidine][lactate]); 0.0778 mM for ATP (pH 7.8, temperature not specified in the publication, 0.125 M [1,1,3,3-tetramethylguanidine][propionate]); 0.111 mM for ATP (pH 7.8, temperature not specified in the publication, native enzyme); 0.1125 mM for ATP (pH 7.8, temperature not specified in the publication, 0.5 M [1,1,3,3-tetramethylguanidine][lactate]); 0.2 mM for D-luciferin (pH 7.8, temperature not specified in the publication, 0.125 M [1,1,3,3-tetramethylguanidine][propionate]); 0.7 mM for ATP (pH 7.8, temperature not specified in the publication, 0.5 M [1,1,3,3-tetramethylguanidine][propionate]); 1 mM for D-luciferin (pH 7.8, temperature not specified in the publication, 0.5 M [1,1,3,3-tetramethylguanidine][propionate])
pH optimum: 7.8 (assay at)
Temperature optimum: 25 °C (in the absence of ionic liquids); 25 °C (in the presence of [1,1,3,3-tetramethylguanidine][propionate]); 30 °C (in the presence of [1,1,3,3-tetramethylguanidine][lactate])
Temperature range: 22-28 °C
Thermal stability: 20 °C (after 20 min only 5% activity in the absence of ionic liquids but less than 1% in the presence of [1,1,3,3-tetramethylguanidine][lactate] and [1,1,3,3-tetramethylguanidine][propionate]); 30 °C (after 20 min 10% remaining activity, native enzyme); 30 °C (after 20 min more less than 1% remaining activity in the presence of [1,1,3,3-tetramethylguanidine][propionate]); 30 °C (after 20 min more than 10% remaining activity in the presence of [1,1,3,3-tetramethylguanidine][lactate])
Cloning: expressed in Escherichia coli as a His-tagged fusion protein
Purification: using Ni-NTA chromatography
Names used: luciferase

Priyanka, B.; Rastogi, N.; Raghavarao, K.; Thakur, M. Downstream processing of luciferase from fireflies (Photinus pyralis) using aqueous two-phase extraction (2012), Process Biochem., 47, 1358-1363.
Organisms: Photinus pyralis
Purification: a more efficient method for the purification and concentration of luciferase using aqueous two-phase extraction (ATPE) is designed. Downstream processing of luciferase from Photinus pyralis is carried out using polymer/salt aqueous two phase system (ATPS) at 4°C. The enzyme is observed to preferentially partition to the polyethylene glycol (PEG) rich top phase. The best results of purification (13.69 fold) and enzyme activity recovery (118.34%) are observed in the system containing 4.0% (w/w) PEG (1500) and 20.5% (w/w) (NH4)2SO4 with a phase volume ratio of 0.21
Names used: luciferase

Branchini, B.R.; Southworth, T.L.; Fontaine, D.M.; Kohrt, D.; Talukder, M.; Michelini, E.; Cevenini, L.; Roda, A.; Grossel, M.J. An enhanced chimeric firefly luciferase-inspired enzyme for ATP detection and bioluminescence reporter and imaging applications (2015), Anal. Biochem., 484, 148-153 .
Organisms: Luciola italica, Photinus pyralis
Protein: Q1AG35 [Luciola italica]; P08659 [Photinus pyralis]
Natural substrates and products: D-firefly luciferin + O2 + ATP -> firefly oxyluciferin + CO2 + AMP + diphosphate + hv [Photinus pyralis, Luciola italica]
Cofactors: ATP [Photinus pyralis, Luciola italica]
Variants: construction of a chimeric enzyme luc2 that contains the N-domain of Photinus pyralis luciferase joined to the C-domain of Luciola italica luciferase, the recombinant chimeric enzyme shows 2fold enhanced activity and 1.4fold greater bioluminescence quantum yield compared to the wild-type Photinus pyralis luciferase. Further engineering to enhance thermal and pH stability produces a different luciferase called PLG2, that shows 4.4fold enhanced activity and 2.2fold greater bioluminescence quantum yield compared to the wild-type. Five amino acid changes based on Luciola italica are the main determinants of the improved bioluminescence properties [Luciola italica]; construction of a chimeric enzyme luc2 that contains the N-domain of Photinus pyralis luciferase joined to the C-domain of Luciola italica luciferase, the recombinant chimeric enzyme shows 2fold enhanced activity and 1.4fold greater bioluminescence quantum yield compared to the wild-type Photinus pyralis luciferase. Further engineering to enhance thermal and pH stability produces a different luciferase called PLG2, that shows 4.4fold enhanced activity and 2.2fold greater bioluminescence quantum yield compared to the wild-type. Five amino acid changes based on Luciola italica are the main determinants of the improved bioluminescence properties, comparison to the Photinus pyralis luciferase wild-type, overview [Photinus pyralis]
pH optimum: 8 (assay at) [Photinus pyralis]; 8 (assay at, mutants luc2 and PLG2) [Luciola italica]
Temperature optimum: 37 °C (assay at) [Photinus pyralis]; 37 °C (assay at, mutants luc2 and PLG2) [Luciola italica]
Cloning: recombinant expression of the chimeric mutant luc2 that contains the N-domain of Photinus pyralis luciferase joined to the C-domain of Luciola italica luciferase in HEK-293 cells and in Escherichia coli strain BL21(DE3)pLysS [Photinus pyralis, Luciola italica]
Names used: firefly luciferase [Photinus pyralis]; Luciola italica luciferase [Luciola italica]; PpyWT [Photinus pyralis]

Morita, N.; Haga, S.; Ohmiya, Y.; Ozaki, M. Long-term ex vivo and in vivo monitoring of tumor progression by using dual luciferases (2016), Anal. Biochem., 497, 24-26 .
Organisms: Photinus pyralis
Protein: P08659
Variants: concept of tumor monitoring using dual luciferases, construction of the expression vector, and evaluation of tumor monitoring systems using dual luciferases from Cypridina noctiluca and firefly Photinus pyralis, overview. The enzymes are expressed in human breast cancercells MDA-MB-231, followed by inoculatin of the MDA-MB-231/FIC cell suspension subcutaneously into the back of 6-week-old male nude mice lacking T-cell function (BALB/cAJcl-nu/nu). The expressed CLuc is secreted into the blood from the cells and circulates in the living body. The blood containing CLuc can be drawn by using glass micro-hematocrit capillary tubes or a syringe
Application: analysis (the secreted Cypridina luciferase (CLuc) is used as an ex vivo indicator to continuously monitor tumor progression. On the other hand, the non-secreted firefly luciferase is used as an in vivo indicator to analyze the spatial distribution of the tumor at suitable time points indicated by CLuc. Tumor monitoring systems using dual luciferases are available, allowing long-term bioluminescence imaging under minimal stress for the experimental animals, e.g. BALB/cAJcl-nu/nu mice)
Names used: firefly luciferase; Luc

Noori, A.R.; Hosseinkhani, S.; Ghiasi, P.; Akbari, J.; Heydari, A. Magnetic nanoparticles supported ionic liquids improve firefly luciferase properties (2014), Appl. Biochem. Biotechnol., 172, 3116-3127 .
Organisms: Photinus pyralis
Protein: P08659
Natural substrates and products: D-firefly luciferin + O2 + ATP -> firefly oxyluciferin + CO2 + AMP + diphosphate + hv
Cofactors: ATP
Inhibitors (-): irreversible aggregation because of the exposure of its hydrophobic sites followed by structural changes leads to its further inactivation
Function: physiological function (firefly luciferase from North American Photinus pyralis is a monooxygenase that performs ATP-dependent conversion of luciferin into a luciferyl-adenylate, which is oxidized in a multistep reaction to electronically excited oxyluciferin)
Variants: enzyme activity and structural stability increases in presence of magnetic magnetite (lambda-Fe2O3) nanoparticles supported ionic liquids. The effect of ingredients which are used is not considerable on Km value of luciferase for ATP and also Km value for luciferin, synthesis and evaluation, overview. The use of ionic liquids supported on magnetic nanoparticles improves kinetic and structural properties of firefly luciferase using bioluminescence assay, fluorescence spectroscopy, and circular dichroism
pH optimum: 7.8
Temperature optimum: 25 °C (free wild-type enzyme); 30 °C (enzyme in presence of magnetic magnetite nanoparticles supported ionic liquids)
Thermal stability: thermal stability and activity at 35°C of the enzyme in presence of magnetic magnetite nanoparticles supported ionic liquids is increased compared to the free enzyme, overview; 35-45 °C (free enzyme shows 65% remaning activity after 10 min at 35°C, inactivation after 4 min at 35°C, inactivation at 45°C)
Names used: firefly luciferase